# Keap1 (Kelch-like ECH-associated protein 1)

Organism: Rattus norvegicus
Source: UbiBrowser, known E3 ligase substrates

E3 family: BTB_3

Substrates (2):
- Pgam5 (PGAM family member 5, mitochondrial serine/threonine protein phosphatase): PMID 22199232
- Nfe2l2 (NFE2 like bZIP transcription factor 2): PMID 22199232
